Dexamethasone
Echinococcus granulosus, Comparative Toxicogenomics Database, MeSH D003907

Dexamethasone results in increased expression of protein:
- CASP1, CASP3 (PMID 21365454)

Effects on cell and tissue processes:
- Dexamethasone results in increased apoptotic process (PMID 21365454)
